Thermodynamics of the reactions of arginosuccinate lyase (EC 4.3.2.1), NIST TECRDB

N-(L-argino)succinate(aq) = fumarate(aq) + L-arginine(aq)
  Ratner S.; Anslow W.P. Jr.; Petrack B.; J. Biol. Chem.; 204 115 (1953). Method: chemical analysis. Buffer: potassium phosphate (0.05 mol dm-3).
  - K' 0.0114, T 311.15 K, pH 7.5, rating B